Operon: nagK-cobB
Species: Escherichia coli K-12 MG1655
Database: RegulonDB 14.5
Location: 1178593-1180359, forward strand
Promoter sequences: the transcription start is the capital letter

Genes in order:
1. nagK (b1119): N-acetyl-D-glucosamine kinase
2. cobB (b1120): protein-lysine deacetylase/desuccinylase/delipoylase|CobB-S

Transcription units:
- nagK, cobB. Weak evidence, PMID 22059728.
